Pathway figure: The regulation of proinflammatory cytokine and chemokine production by MAPKs in THP-1 cells
Paper: Regulation of Cytokine and Chemokine Expression by the Ribotoxic Stress Response Elicited by Shiga Toxin Type 1 in Human Macrophage-Like THP-1 Cells. Dinorah Leyva-Illades, et al. Infect Immun. 2012 Jun;80(6):2109-2120. PMC3370584, F9
Possible Homo sapiens genes, matched automatically to the figure's text: EIF2AK2, MAPK1, MAPK3, MAPK12, MAPK13, DUSP1, TNF, MAPK14, CCL4, HCK, MAPK11, CXCL2, MAPK10, MAPK8, CCL3, MAPK9, CXCL8, IL18

Caption: Model of the regulation of proinflammatory cytokine and chemokine production by MAPKs in THP-1 cells. After retrotranslocation of the Stx A1 fragment (purple circle) across the ER membrane, depurination of a single adenine in the 28S rRNA ribosomal subunit (blue circles) may lead to a conformational change that allows PKR and possibly other kinases to bind the ribosome. ERK, p38, and JNK MAPKs are activated, resulting in differential regulation of cytokine and chemokine expression. ERK and p38 activation is negatively regulated by DUSP1, while DUSP1 mRNA expression is regulated by p38 MAPKs, creating an autoregulatory loop. Asterisks denote statistical significance. (Adapted from reference with permission of the publisher, John Wiley & Sons.) The figure was made using the Pathway Builder (version 2.0) software.
